Members of one enzyme class:

- dopamine beta-monooxygenase. dopamine + 2 L-ascorbate + O2 = (R)-noradrenaline + 2 monodehydro-L-ascorbate radical + H2O
- Transferred entry: 1.14.18.1 (tyrosinase)
- peptidylglycine monooxygenase. a [peptide]-C-terminal glycine + 2 L-ascorbate + O2 = a [peptide]-C-terminal (2S)-2-hydroxyglycine + 2 monodehydro-L-ascorbate radical + H2O
- aminocyclopropanecarboxylate oxidase. 1-aminocyclopropane-1-carboxylate + L-ascorbate + O2 = ethene + L-dehydroascorbate + hydrogen cyanide + CO2 + 2 H2O

These make up enzyme class EC 1.14.17.-: Oxidoreductases > Acting on paired donors, with incorporation or reduction of molecular oxygen. The oxygen incorporated need not be derived from O2 > With reduced ascorbate as one donor, and incorporation of one atom of oxygen.
